Proteins that act on one lipid class (a kind of Phosphatidylglycerophosphate), from SwissLipids.
SMILES: O[C@@H](COP([O-])([O-])=O)COP([O-])(=O)OC[C@@H](COC([*])=O)OC([*])=O

Proteins acting on it or on its members in Saccharomyces cerevisiae (strain ATCC 204508 / S288c) (Baker's yeast): GEP4 (Phosphatidylglycerophosphatase GEP4, mitochondrial)
Proteins acting on it or on its members in Escherichia coli (strain K12): pgpA (Phosphatidylglycerophosphatase A)
Proteins acting on it or on its members in Cricetulus griseus (Chinese hamster) (Cricetulus barabensis griseus): PGS1 (CDP-diacylglycerol--glycerol-3-phosphate 3-phosphatidyltransferase, mitochondrial)

Name of this entry: 1,2-diacyl-sn-glycero-3-phospho-(1'-sn-glycerol-3'-phosphate).